EC 2.3.1.311: tRNA carboxymethyluridine synthase

Class: Transferases (EC 2.-.-.-) > Acyltransferases (EC 2.3.-.-) > Transferring groups other than amino-acyl groups (EC 2.3.1.-)
Reaction catalysed:
- uridine(34) in tRNA + acetyl-CoA + S-adenosyl-L-methionine + H2O = 5-(carboxymethyl)uridine(34) in tRNA + 5'-deoxyadenosine + L-methionine + CoA + 2 H(+)
Rhea reactions: uridine(34) in tRNA + acetyl-CoA + S-adenosyl-L-methionine + H2O = 5-(carboxymethyl)uridine(34) in tRNA + 5'-deoxyadenosine + L-methionine + CoA + 2 H(+) (RHEA:61020)
Comments:
- The enzyme, found in eukaryotes, most archaea, and some bacteria, catalyzes the first step in modification of the wobble uridine base of certain tRNAs.
- In eukaryotes the enzyme is a complex of six conserved subunits, with ELP3 being the catalytic subunit.
- In archaea and bacteria the enzyme consists of a single subunit, homologous to ELP3.
- The enzyme contains an [4Fe-4S] cluster and uses radical chemistry. A 5'-deoxyadenosyl radical generated in the radical AdoMet (SAM) domain attacks the acetyl-CoA donor, activating its methyl group, which forms a C-C bond with C5 of the uridine moiety.
Cofactors recorded on its proteins: [4Fe-4S] cluster (18)
Pathways recorded on its proteins:
- tRNA modification; 5-methoxycarbonylmethyl-2-thiouridine-tRNA biosynthesis (15)
- tRNA modification (3)

Swiss-Prot proteins (18 in 18 organisms):
- Arabidopsis thaliana (Mouse-ear cress): HAG3 (Q93ZR1)
- Bos taurus (Bovine): ELP3 (Q2KJ61)
- Caenorhabditis briggsae: elpc-3 (Q60LW7)
- Caenorhabditis elegans: elpc-3 (Q23651)
- Danio rerio (Zebrafish) (Brachydanio rerio): elp3 (Q5RIC0)
- Dehalococcoides mccartyi (strain CBDB1): cbdbA595 (A0A1C7D1B7)
- Dictyostelium discoideum (Social amoeba): elp3 (Q1ZXC6)
- Drosophila melanogaster (Fruit fly): Elp3 (Q9VQZ6)
- Gallus gallus (Chicken): ELP3 (Q5ZHS1)
- Homo sapiens (Human): ELP3 (Q9H9T3)
- Methanocaldococcus infernus (strain DSM 11812 / JCM 15783 / ME): Metin_0452 (D5VRB9)
- Methanocaldococcus jannaschii (strain ATCC 43067 / DSM 2661 / JAL-1 / JCM 10045 / NBRC 100440) (Methanococcus jannaschii): MJ1136 (Q58536)
- Mus musculus (Mouse): Elp3 (Q9CZX0)
- Oryza sativa subsp. japonica (Rice): ELP3 (Q7X7L3)
- Saccharomyces cerevisiae (strain ATCC 204508 / S288c) (Baker's yeast): ELP3 (Q02908)
- Schizosaccharomyces pombe (strain 972 / ATCC 24843) (Fission yeast): elp3 (O14023)
- Xenopus laevis (African clawed frog): elp3 (Q5HZM6)
- Xenopus tropicalis (Western clawed frog) (Silurana tropicalis): elp3 (Q6NVL5)
